Relations of Homo sapiens MBTPS1 in Comparative Toxicogenomics Database, through Pathway Commons
This database curates links between chemicals and genes. Its gene-to-gene pairs are inferred by rule, often only because both genes are linked to the same chemical, so the cited papers may not show a direct effect.

MBTPS1 has its expression controlled by INS [PMID 28628672]; PPARA [PMID 19710929].
MBTPS1 has its state changed by AQP7 [PMID 11972053, 32406909]; AQP9 [PMID 11972053, 19341753, 32406909]; AS3MT [PMID 28537708, 32406909]; CTSL [PMID 23968587, 32406909]; GSTO1 [PMID 16930657, 32406909]; PNP [PMID 12928150, 19248796, 32406909]; SLCO1B1 [PMID 16479312, 32406909].
MBTPS1 is affected by 2,2',4,4'-Tetrabromodiphenyl ether [PMID 31675489]; 2,4,6-tribromophenol [PMID 31675489]; 2,4-dibromophenyl 2,4,6-tribromophenyl ether [PMID 31675489]; 3,3',5,5'-tetrabromobisphenol A [PMID 31675489]; 3-isobutyl-1-methyl-7H-xanthine [PMID 28628672]; Aflatoxin B2 alpha [PMID 30157460]; N(alpha)-methyl-L-tryptophan [PMID 31054353]; T-2 toxin [PMID 31863870, 34581912]; Zinc deficiency [PMID 18356318]; all-trans-retinoic acid [PMID 20530235, 23724009]; arsenite(3-) [PMID 32406909]; benzo[a]pyrene diol epoxide I [PMID 19150397]; bisphenol A [PMID 25047013, 25181051, 27312807, 28628672, 29275510, 30352284 and 1 more]; bisphenol F [PMID 28628672]; butanal [PMID 26079696]; cisplatin [PMID 27392435]; copper(II) sulfate [PMID 19549813]; coumarin [PMID 35688186]; decabromodiphenyl ether [PMID 31675489]; deguelin [PMID 33512557]; dexamethasone [PMID 28628672]; indometacin [PMID 28628672]; isobutanol [PMID 29432896]; ozone [PMID 35430440]; pirinixic acid [PMID 19710929].
MBTPS1 is affected by rotenone [PMID 23186747, 33512557]; tert-butyl hydroperoxide [PMID 15336504].
MBTPS1 is in a complex with G3BP1.